Relations of Homo sapiens TEX11 in Comparative Toxicogenomics Database, through Pathway Commons

TEX11 is affected by Aflatoxin B2 alpha [PMID 30157460]; FR900359 [PMID 37730182]; S-(1,2-dichlorovinyl)-L-cysteine [PMID 35811015]; aflatoxin B1 [PMID 30157460]; benzo[a]pyrene [PMID 27901495, 30157460]; cadmium atom [PMID 35301059]; cyclosporin A [PMID 20106945]; lipopolysaccharide [PMID 35811015]; paracetamol [PMID 29067470]; perfluorononanoic acid [PMID 32588087]; phenobarbital [PMID 19159669]; propanal [PMID 26079696]; valproic acid [PMID 28001369].